Regulator: HDAC1
Type: protein
Organism: Homo sapiens
Identifier: Q13547
Protein name: Histone deacetylase 1

Targets:
1. HDAC1 up-regulates CCND1 by binding. PMID 15713663
2. HDAC1 down-regulates MYOD1 by binding. PMID 11684023
3. HDAC1 down-regulates NfKb-p65/p50 (complex) by binding. PMID 17183360
4. HDAC1 down-regulates RELA by binding; target in NfKb-p65/p50. PMID 17183360
5. HDAC1 is a component of BHC complex (complex). PMID 15325272
6. HDAC1 is a component of CoREST-HDAC complex (complex). PMID 11171972
7. HDAC1 is a component of MBD2/NuRD complex (complex). PMID 27098840
8. HDAC1 is a component of MBD3/NuRD complex (complex). PMID 27098840
9. HDAC1 is a component of MECP2/SIN3A/HDAC complex (complex). PMID 9620804
10. HDAC1 is a component of SMAD7/HDAC1/E2F-1 (complex). PMID 23213415
11. HDAC1 is a component of Sin3B_complex (complex). PMID 21041482
12. HDAC1 up-regulates FLI1 by deacetylation at Lys380. PMID 24058639
13. HDAC1 up-regulates the activity of FOXO (protein family) by deacetylation. PMID 24463822
14. HDAC1 up-regulates the activity of FOXO3 by deacetylation. PMID 24463822
15. HDAC1 up-regulates the activity of GLI1 by deacetylation. PMID 20081843
16. HDAC1 down-regulates the activity of YY1 by deacetylation. PMID 11486036
17. HDAC1 represses the expression of ABCB1 by transcriptional regulation (indirect). PMID 20037778
18. HDAC1 down-regulates CEBPA by transcriptional regulation. PMID 16431920
19. HDAC1 represses the expression of CEBPA by transcriptional regulation (indirect). PMID 16431920
20. HDAC1 represses the expression of CLDN7 by transcriptional regulation. PMID 19277896
21. HDAC1 represses the expression of DNMT1 by transcriptional regulation (indirect). PMID 23242655
22. HDAC1 represses the expression of EGR1 by transcriptional regulation (indirect). PMID 21983014
23. HDAC1 represses the expression of ESR1 by transcriptional regulation (indirect). PMID 23242655
24. HDAC1 represses the expression of FSHR by transcriptional regulation (indirect). PMID 23086931
25. HDAC1 represses the expression of GAD1 by transcriptional regulation (indirect). PMID 19029285
26. HDAC1 down-regulates the quantity of HES1 by transcriptional regulation (indirect). PMID 18762022
27. HDAC1 represses the expression of HSPA5 by transcriptional regulation (indirect). PMID 19417144
28. HDAC1 represses the expression of KLK3 by transcriptional regulation (indirect). PMID 11994312
29. HDAC1 represses the expression of RELN by transcriptional regulation (indirect). PMID 19029285
30. HDAC1 represses the expression of SERPINB5 by transcriptional regulation. PMID 18247378
31. HDAC1 represses the expression of SNAI2 by transcriptional regulation (indirect). PMID 18588516
32. HDAC1 represses the expression of UBE2D3 by transcriptional regulation (indirect). PMID 21044962
33. HDAC1 represses the expression of VDR by transcriptional regulation (indirect). PMID 18485278